L-leucine biosynthesis in Natronomonas pharaonis (strain ATCC 35678 / DSM 2160 / CIP 103997 / JCM 8858 / NBRC 14720 / NCIMB 2260 / Gabara) (Halobacterium pharaonis)

Class: Amino-acid biosynthesis

Sub-pathway: L-leucine from 3-methyl-2-oxobutanoate
Step 2 of 4: 3-isopropylmalate dehydratase large subunit, gene leuC (NP_2194A), UniProt Q3IRQ4, EC 4.2.1.33
  (2R,3S)-3-isopropylmalate = (2S)-2-isopropylmalate [RHEA:32287]
  Cofactors: [4Fe-4S] cluster
  Function: Catalyzes the isomerization between 2-isopropylmalate and 3-isopropylmalate, via the formation of 2-isopropylmaleate.
  Evidence for the pathway: by sequence model
